Kinase: Aurkb (aurora kinase B)
Species: Rattus norvegicus
Database: PhosphoSitePlus kinase-substrate dataset
Notation: residue and position, then seven residues on each side, with modifiable residues in lower case

Substrates (1):
- H3c10 (H3 clustered histone 10): S10 tkQTARkstGGkAPR in Histone (in vivo, human kinase)
